Dioxins
Rattus, Comparative Toxicogenomics Database, MeSH D004147

Interactions in context:
- CYP1A1 protein results in increased hydroxylation of Dioxins metabolite (PMID 15258113)
